# flavonoid 3',5'-methyltransferase
EC 2.1.1.267
Class: Transferases > Transferring one-carbon groups > Methyltransferases
Systematic name: S-adenosyl-L-methionine:flavonoid 3'-O-methyltransferase
Also called: AOMT; CrOMT2

Reaction:
* (1) S-adenosyl-L-methionine + a 3'-hydroxyflavonoid = S-adenosyl-L-homocysteine + a 3'-methoxyflavonoid
* (2) S-adenosyl-L-methionine + a 5'-hydroxy-3'-methoxyflavonoid = S-adenosyl-L-homocysteine + a 3',5'-dimethoxyflavonoid

Reactions in KEGG:
* Myricetin + S-Adenosyl-L-methionine <=> Laricitrin + S-Adenosyl-L-homocysteine (R06815)
* Laricitrin + S-Adenosyl-L-methionine <=> Syringetin + S-Adenosyl-L-homocysteine (R06816)

Substrates:
* S-adenosyl-L-methionine; 3'-hydroxyflavonoid; 5'-hydroxy-3'-methoxyflavonoid

Products:
* S-adenosyl-L-homocysteine; 3'-methoxyflavonoid; 3',5'-dimethoxyflavonoid

Pathways:
* Flavone and flavonol biosynthesis (map00944)
* Biosynthesis of secondary metabolites (map01110)

Comment:
* Isolated from Vitis vinifera (grape) [2]. Most active with delphinidin 3-glucoside but also acts on cyanidin 3-glucoside, cyanidin, myricetin, quercetin and quercetin 3-glucoside. The enzyme from Catharanthus roseus was most active with myricetin [1].

Orthologs:
* flavonoid O-methyltransferase (AOMT, CROMT2, K13272)

History:
* EC 2.1.1.267 created 2013, modified 2014

References:
* Cacace S et al. A flavonol O-methyltransferase from Catharanthus roseus performing two sequential methylations. Phytochemistry 62:127-37 (2003) PMID:12482447
* Hugueney P et al. A novel cation-dependent O-methyltransferase involved in anthocyanin methylation in grapevine. Plant Physiol 150:2057-70 (2009) PMID:19525322
